Left side:
- hexadecanoyl-[ACP]: GENERIC:9652; reactive part O-(S-hexadecanoylpantetheine-4'-phosphoryl)-L-serine residue (CHEBI:78483)
- sn-glycerol 3-phosphate [sn-glycerol 3-phosphate(2−)]: CHEBI:57597; formula C3H7O6P, charge -2; SMILES O=P([O-])([O-])OC[C@H](O)CO
Right side:
- 1-hexadecanoyl-sn-glycero-3-phosphate [1-palmitoyl-sn-glycerol 3-phosphate(2−)]: CHEBI:57518; formula C19H37O7P, charge -2; SMILES CCCCCCCCCCCCCCCC(=O)OC[C@@H](O)COP(=O)([O-])[O-]
- holo-[ACP]: GENERIC:9685; reactive part O-(pantetheine-4'-phosphoryl)-L-serine residue (CHEBI:64479)
Reaction SMILES (left to right): *N[C@@H](COP(=O)([O-])OCC(C)(C)[C@@H](O)C(=O)NCCC(=O)NCCSC(=O)CCCCCCCCCCCCCCC)C(*)=O.O=P([O-])([O-])OC[C@H](O)CO>>CCCCCCCCCCCCCCCC(=O)OC[C@@H](O)COP(=O)([O-])[O-].*N[C@@H](COP(=O)([O-])OCC(C)(C)[C@@H](O)C(=O)NCCC(=O)NCCS)C(*)=O
Status: approved, chemically balanced.

Literature: PMID:7026564

These participants make up RHEA:30171: hexadecanoyl-[ACP] + sn-glycerol 3-phosphate = 1-hexadecanoyl-sn-glycero-3-phosphate + holo-[ACP]
